microRNA: hsa-miR-4432
Species: Homo sapiens
Database: miRTarBase
Content: experimentally tested microRNA to target interactions; genes are those of the organism named

Weak evidence from HITS-CLIP, PMID 19536157 (5):
- CUL4A (cullin 4A)
- FNDC3B (fibronectin type III domain containing 3B)
- SH3D19 (SH3 domain containing 19)
- COA4 (cytochrome c oxidase assembly factor 4 homolog)
- CRCP (CGRP receptor component)

Weak evidence from HITS-CLIP, PMID 23313552 (6):
- MCM10 (minichromosome maintenance 10 replication initiation factor)
- TBXA2R (thromboxane A2 receptor)
- MMGT1 (membrane magnesium transporter 1)
- CHST6 (carbohydrate sulfotransferase 6)
- RTL8C (retrotransposon Gag like 8C)
- TMEM184C (transmembrane protein 184C)

Weak evidence from HITS-CLIP, PMID 23706177 (2):
SF3A1, TRMO

Weak evidence from HITS-CLIP, PMID 23824327 (17):
- ANAPC7 (anaphase promoting complex subunit 7)
- ANKRD42 (ankyrin repeat domain 42)
- ARHGAP12 (Rho GTPase activating protein 12)
- CFAP65 (cilia and flagella associated protein 65)
- EEF1E1 (eukaryotic translation elongation factor 1 epsilon 1)
- F11R (F11 receptor)
- KNDC1 (kinase non-catalytic C-lobe domain containing 1)
- NDUFB5 (NADH:ubiquinone oxidoreductase subunit B5)
- PITPNB (phosphatidylinositol transfer protein beta)
- SNRPD1 (small nuclear ribonucleoprotein D1 polypeptide)
- TACO1 (translational activator of cytochrome c oxidase I)
- TBC1D15 (TBC1 domain family member 15)
- TFAM (transcription factor A, mitochondrial)
- TMEM170A (transmembrane protein 170A)
- TMEM65 (transmembrane protein 65)
- WDR73 (WD repeat domain 73)
- ZBTB3 (zinc finger and BTB domain containing 3)

Weak evidence from HITS-CLIP, PMID 24906430 (1):
TANGO2

Weak evidence from HITS-CLIP, PMID 27418678 (2):
ACTC1, ZNF730

Weak evidence from PAR-CLIP, PMID 20371350 (2):
- ZNF678 (zinc finger protein 678)
- ADO (2-aminoethanethiol dioxygenase)

Weak evidence from PAR-CLIP, PMID 21572407 (18):
- POLR3K (RNA polymerase III subunit K)
- ERCC1 (ERCC excision repair 1, endonuclease non-catalytic subunit)
- CNBP (CCHC-type zinc finger nucleic acid binding protein)
- GTF2B (general transcription factor IIB)
- GUF1 (GTP binding elongation factor GUF1)
- SYNJ2BP (synaptojanin 2 binding protein)
- ZNF43 (zinc finger protein 43)
- GDE1 (glycerophosphodiester phosphodiesterase 1)
- TBCCD1 (TBCC domain containing 1)
- APOC3 (apolipoprotein C3)
- ALOX15 (arachidonate 15-lipoxygenase)
- C3 (complement C3)
- CEP104 (centrosomal protein 104)
- GLO1 (glyoxalase I)
- PARP2 (poly(ADP-ribose) polymerase 2)
- WDR12 (WD repeat domain 12)
- MRPS10 (mitochondrial ribosomal protein S10)
- KATNAL1 (katanin catalytic subunit A1 like 1)

Weak evidence from PAR-CLIP, PMID 22012620 (5):
- C17orf75 (chromosome 17 open reading frame 75)
- INIP (INTS3 and NABP interacting protein)
- MC2R (melanocortin 2 receptor)
- RAB32 (RAB32, member RAS oncogene family)
- SPIN4 (spindlin family member 4)

Weak evidence from PAR-CLIP, PMID 22100165 (3):
CELF1, MLANA, TMT1A

Weak evidence from PAR-CLIP, PMID 22291592 (3):
SLC25A12, SOWAHA, SUGT1

Weak evidence from PAR-CLIP, PMID 23446348 (4):
- H3C2 (H3 clustered histone 2)
- H2AC7 (H2A clustered histone 7)
- RAB5C (RAB5C, member RAS oncogene family)
- PMAIP1 (phorbol-12-myristate-13-acetate-induced protein 1)

Weak evidence from PAR-CLIP, PMID 23592263 (6):
GPR75, TGOLN2, TYRP1, VAV3, PAQR5, TMEM214

Weak evidence from PAR-CLIP, PMID 23708386 (1):
TMEM167A

Weak evidence from PAR-CLIP, PMID 24398324 (2):
MTDH, KPNA5

Weak evidence from PAR-CLIP, PMID 26701625 (2):
MYC PSMG4

Weak evidence from PAR-CLIP, PMID 27292025 (19):
ASAP1, C6orf141, DDX52, FOXJ3, FUS, HNRNPC, IFT54, KIF5B, MARCHF6, OCIAD2, PDF, PPFIBP1, PROX1, PXMP4, RBM23, STEAP2, TMEM178B, TMEM9, ZNF844
